KRTAP5-6 (Homo sapiens): relations recorded in Comparative Toxicogenomics Database
Gene-to-gene relations here were derived automatically, often by joining two papers through a shared chemical. They need not mean that one gene acts on the other.

KRTAP5-6 is affected by CGP 52608 [PMID 28238834]; valproic acid [PMID 29154799].
KRTAP5-6 is in a complex with RORA.